RHEA:87455: azithromycin + GTP = azithromycin 2'-O-phosphate + GDP + H(+)

Participants:
- azithromycin [azithromycin(2+)]: CHEBI:231550; formula C38H74N2O12, charge 2
- GTP [GTP(4−)]: CHEBI:37565; formula C10H12N5O14P3, charge -4; SMILES Nc1nc2c(ncn2[C@@H]2O[C@H](COP(=O)([O-])OP(=O)([O-])OP(=O)([O-])[O-])[C@@H](O)[C@H]2O)c(=O)[nH]1
- azithromycin 2'-O-phosphate [azithromycin 2'-O-phosphate dizwitterion]: CHEBI:747768; formula C38H73N2O15P, charge 0
- GDP [GDP(3−)]: CHEBI:58189; formula C10H12N5O11P2, charge -3; SMILES Nc1nc2c(ncn2[C@@H]2O[C@H](COP(=O)([O-])OP(=O)([O-])[O-])[C@@H](O)[C@H]2O)c(=O)[nH]1
- H(+) [hydron]: CHEBI:15378; formula H, charge 1; SMILES [H+]
Status: approved, chemically balanced.

Enzymes curated in Swiss-Prot (5 proteins, 5 organisms):
- Acinetobacter baumannii: mphE, Macrolide 2'-phosphotransferase V protein MphE (A5Y459; experimental; PMID:39255460)
- Bacillus subtilis (strain 168): mphK, Macrolide 2'-phosphotransferase XI protein MphK (P42242; experimental; PMID:29317655)
- Paenibacillus sp. (strain LC231): mphI, Macrolide 2'-phosphotransferase IX protein MphI (C0HMN2; experimental; PMID:29317655)
- Brevibacillus brevis (strain ATCC 35690 / Vm4): mphJ, Macrolide 2'-phosphotransferase X protein MphJ (A0A291R8R8; curator inference; PMID:29259290)
- Escherichia coli O83:H1 (strain NRG 857C / AIEC): mphB, Macrolide 2'-phosphotransferase II protein MphB (A0A0H3EUF3; curator inference; PMID:29317655)

Literature: PMID:20231391, PMID:29317655
